# LAT1, dihydrolipoyllysine-residue acetyltransferase (Saccharomyces cerevisiae S288c)

Lipid-related gene in the LIPID MAPS Proteome Database (LMP007331). Gene ID 855653. UniProt P12695.

Synonyms: ODP2; PDA2
Alternate names: dihydrolipoyllysine-residue acetyltransferase
EC Number: 2.3.1.12
Catalytic Activity: Acetyl-CoA + enzyme N(6)-(dihydrolipoyl)lysine = CoA + enzyme N(6)-(S-acetyldihydrolipoyl)lysine.
Cofactor: Name=(R)-lipoate; Xref=ChEBI:CHEBI:83088; Note=Binds 1 lipoyl cofactor covalently.;
Function: The pyruvate dehydrogenase complex catalyzes the overall conversion of pyruvate to acetyl-CoA and CO(2). {ECO:0000269 PubMed:7030741}.
Similarity: Belongs to the 2-oxoacid dehydrogenase family. {ECO:0000305}.
Similarity: Contains 1 lipoyl-binding domain. {ECO:0000255 PROSITE-ProRule:PRU01066, ECO:0000305}.
Subcellular Location: Mitochondrion matrix {ECO:0000269 PubMed:14562095}.
Subunit: Eukaryotic pyruvate dehydrogenase (PDH) complexes are organized as a core consisting of the oligomeric dihydrolipoamide acetyl-transferase (E2), around which are arranged multiple copies of pyruvate dehydrogenase (E1), dihydrolipoamide dehydrogenase (E3) and protein X (E3BP) bound by non-covalent bonds. {ECO:0000269 PubMed:7030741}.
KEGG pathways: Carbon metabolism; Citrate cycle (TCA cycle); Glycolysis / Gluconeogenesis
GO function: dihydrolipoyllysine-residue acetyltransferase activity (IDA)
GO process: acetyl-CoA biosynthetic process from pyruvate (IDA)
GO component: mitochondrial pyruvate dehydrogenase complex (IDA)
Domains: 2-oxo acid dehydrogenase, lipoyl-binding site; 2-oxoacid dehydrogenase acyltransferase, catalytic domain; Biotin/lipoyl attachment; Chloramphenicol acetyltransferase-like domain; Dihydrolipoyllysine-residue acetyltransferase component of pyruvate dehydrogenase complex; E3-binding domain; Single hybrid motif